A lipid-related gene of Danio rerio (LIPID MAPS Proteome Database).

GO function: sialyltransferase activity (IEA)
GO process: protein glycosylation (IEA)
GO component: integral component of Golgi membrane (IEA)
Domains: Glycosyl transferase, family 29; Sialyltransferase

This is st8sia3, ST8 alpha-N-acetyl-neuraminide alpha-2,8-sialyltransferase 3 (Danio rerio).